Relations of Homo sapiens RNF2 in Comparative Toxicogenomics Database, through Pathway Commons
This database curates links between chemicals and genes. Its gene-to-gene pairs are inferred by rule, often only because both genes are linked to the same chemical, so the cited papers may not show a direct effect.

RNF2 has its expression controlled by FGF2 [PMID 37664457].
RNF2 has its state changed by OGA.
RNF2 is affected by CGP 52608 [PMID 28238834]; FR900359 [PMID 37730182]; Gold [PMID 25523186]; Lactic Acid [PMID 30851411]; aristolochic acid A [PMID 33212167]; benzo[a]pyrene [PMID 27901495]; bisphenol A [PMID 31601247]; bortezomib [PMID 20977926]; caffeine [PMID 35688186]; calcitriol [PMID 16002434]; cyclosporin A [PMID 20106945]; diethylstilbestrol [PMID 36621641]; doxorubicin [PMID 29803840]; enzyme inhibitor [PMID 23301498]; fonofos [PMID 22847954]; ivermectin [PMID 32959892]; nitrogen dioxide [PMID 28843141]; paracetamol [PMID 22230336]; parathion [PMID 22847954]; phenobarbital [PMID 19159669]; valproic acid [PMID 29154799].
RNF2 is in a complex with RORA.